Organism: Homo sapiens
Source: DIANA-TarBase

Experimentally supported targets (80):
ADAM17 ADIPOR1 AFDN ARHGAP31 ASXL1 BCLAF1 C19orf48P CA5B CASP8AP2 CBX6 CCDC88A CEMIP2 CHD7 CLCN4 CLU COL18A1 COL1A1 CSNK1D CSRP1 CYFIP2 CYLD DAG1 DDX6 DGCR8 EPAS1
ETS2 FBXO42 FCSK FUBP1 FUT8 GABPB2 GGA2 GOLGA4 GPR157 GRHL2 HARS1 HUWE1 IQCN KIF3B KRT8 LDLR MAP1A MAVS MYCBP2 MYH10 NDST1 OCEL1 OTULIN PKM PLEKHG3
POGZ PPL PPP1R16A PRPF40B PTPRN2 RALY RNF213 SETBP1 SLC6A16 SNPH SNU13 SOWAHA SPTBN1 SRCAP SRF SSBP2 SSR4 SULF2 TAF7 TBCEL TCF25 THBS2 TPM3 TTI1 USF3
USP1 VAMP2 WASF3 WBP11 ZNF629

microRNA: hsa-miR-4254
